Reaction: 2 N-acetyl-D-glucosamine = N,N'-diacetylchitobiose + H2O
Mass and charge balanced.
Compounds:
- N-acetyl-D-glucosamine (MNXM1105935; chebi:506227), C8H15NO6, charge 0, SMILES CC(=O)N[C@H]1C(O)O[C@H](CO)[C@@H](O)[C@@H]1O
- N,N'-diacetylchitobiose (MNXM1106005; chebi:28681), C16H28N2O11, charge 0, SMILES CC(=O)N[C@H]1[C@H](O[C@H]2[C@H](O)[C@@H](NC(C)=O)C(O)O[C@@H]2CO)O[C@H](CO)[C@@H](O)[C@@H]1O
- H2O (WATER; mnx:WATER), H2O, charge 0, SMILES [H]O[H]

The same reaction in each source database:
- BiGG: 2 N-Acetyl-D-glucosamine = H2O H2O + Chitobiose
- KEGG: Chitobiose + H2O <=> 2 N-Acetyl-D-glucosamine
- MetaCyc: N,N'-diacetylchitobiose + H2O => 2 N-acetyl-D-glucosamine
- Rhea: N,N'-diacetylchitobiose + H2O = 2 N-acetyl-D-glucosamine
- ModelSEED: H2O + Chitobiose = 2 N-Acetyl-D-glucosamine
- VMH: Water + Chitobiose => 2 N-acetyl-D-glucosamine

Names: Beta-N-acetylhexosaminidase Aminosugars metabolism; chitobiose N-acetylglucosaminohydrolase; N,N'-diacetylchitobiose beta-N-acetylglucosaminidase; Hexosaminidase; R00022; RXN-12625.c; beta-N-acetylhexosaminidase
EC numbers: 3.2.1.52 (beta-N-acetylhexosaminidase)
Source identifiers: BiGG r0013, KEGG R00022, MetaCyc RXN-12625, Rhea 30671, ModelSEED rxn00016, ModelSEED rxn23055, VMH r0013
MetaNetX MNXR190172
